dUTP diphosphatase
Rhea reaction RHEA:10248 (part 3 of 3)

Enzyme classification: EC 3.6.1.23, dUTP diphosphatase; EC 3.6.1.9, nucleotide diphosphatase
Equation: dUTP + H2O = dUMP + diphosphate + H(+)
Left side:
- dUTP [dUTP(4−)]: CHEBI:61555; formula C9H11N2O14P3, charge -4; SMILES O=c1ccn([C@H]2C[C@H](O)[C@@H](COP(=O)([O-])OP(=O)([O-])OP(=O)([O-])[O-])O2)c(=O)[nH]1
- H2O [water]: CHEBI:15377; formula H2O, charge 0; SMILES O
Right side:
- dUMP [dUMP(2−)]: CHEBI:246422; formula C9H11N2O8P, charge -2; SMILES O=c1ccn([C@H]2C[C@H](O)[C@@H](COP(=O)([O-])[O-])O2)c(=O)[nH]1
- diphosphate [diphosphate(3−)]: CHEBI:33019; formula HO7P2, charge -3; SMILES O=P([O-])([O-])OP(=O)([O-])O
- H(+) [hydron]: CHEBI:15378; formula H, charge 1; SMILES [H+]
Reaction SMILES (left to right): O=C1C=CN([C@H]2C[C@H](O)[C@@H](COP(=O)([O-])OP(=O)([O-])OP(=O)([O-])[O-])O2)C(=O)N1.[H]O[H]>>O=C1C=CN([C@H]2C[C@H](O)[C@@H](COP(=O)([O-])[O-])O2)C(=O)N1.O=P([O-])([O-])OP(=O)([O-])O.[H+]
Status: approved, chemically balanced.
Gene Ontology function: GO:0004170 dUTP diphosphatase activity
Cross-references: EcoCyc DUTP-PYROP-RXN; MetaCyc DUTP-PYROP-RXN; Reactome R-HSA-73666.6; KEGG R02100
Specific form of: a 2'-deoxyribonucleoside 5'-triphosphate + H2O = a 2'-deoxyribonucleoside 5'-phosphate + diphosphate + H(+) (RHEA:44644)

- Paramecium bursaria Chlorella virus 1 (PBCV-1): A551L, Deoxyuridine 5'-triphosphate nucleotidohydrolase (O41033)
- Parvibaculum lavamentivorans (strain DS-1 / DSM 13023 / NCIMB 13966): dut, Deoxyuridine 5'-triphosphate nucleotidohydrolase (A7HZC0; by sequence model)
- Pasteurella multocida (strain Pm70): dut, Deoxyuridine 5'-triphosphate nucleotidohydrolase (P57914; by sequence model)
- Pectobacterium atrosepticum (strain SCRI 1043 / ATCC BAA-672) (Erwinia carotovora subsp. atroseptica): dut, Deoxyuridine 5'-triphosphate nucleotidohydrolase (Q6DAV9; by sequence model)
- Pectobacterium carotovorum subsp. carotovorum (strain PC1): dut, Deoxyuridine 5'-triphosphate nucleotidohydrolase (C6DIC3; by sequence model)
- Pelodictyon phaeoclathratiforme (strain DSM 5477 / BU-1): dut, Deoxyuridine 5'-triphosphate nucleotidohydrolase (B4SBF1; by sequence model)
- Phocaeicola vulgatus (strain ATCC 8482 / DSM 1447 / JCM 5826 / CCUG 4940 / NBRC 14291 / NCTC 11154) (Bacteroides vulgatus): dut, Deoxyuridine 5'-triphosphate nucleotidohydrolase (A6L083; by sequence model)
- Photorhabdus laumondii subsp. laumondii (strain DSM 15139 / CIP 105565 / TT01) (Photorhabdus luminescens subsp. laumondii): dut, Deoxyuridine 5'-triphosphate nucleotidohydrolase (Q7MAX3; by sequence model)
- Picosynechococcus sp. (strain ATCC 27264 / PCC 7002 / PR-6) (Agmenellum quadruplicatum): dut, Deoxyuridine 5'-triphosphate nucleotidohydrolase (B1XM22; by sequence model)
- Polynucleobacter asymbioticus (strain DSM 18221 / CIP 109841 / QLW-P1DMWA-1) (Polynucleobacter necessarius subsp. asymbioticus): dut, Deoxyuridine 5'-triphosphate nucleotidohydrolase (A4SZP2; by sequence model)
- Polynucleobacter necessarius subsp. necessarius (strain STIR1): dut, Deoxyuridine 5'-triphosphate nucleotidohydrolase (B1XW28; by sequence model)
- Porphyromonas gingivalis (strain ATCC 33277 / DSM 20709 / CIP 103683 / JCM 12257 / NCTC 11834 / 2561): dut, Deoxyuridine 5'-triphosphate nucleotidohydrolase (B2RJH1; by sequence model)
- Porphyromonas gingivalis (strain ATCC BAA-308 / W83): dut, Deoxyuridine 5'-triphosphate nucleotidohydrolase (Q7MVT6; by sequence model)
- Prosthecochloris aestuarii (strain DSM 271 / SK 413): dut, Deoxyuridine 5'-triphosphate nucleotidohydrolase (B4S912; by sequence model)
- Proteus mirabilis (strain HI4320): dut, Deoxyuridine 5'-triphosphate nucleotidohydrolase (B4F0W6; by sequence model)
- Protochlamydia amoebophila (strain UWE25): dut, Deoxyuridine 5'-triphosphate nucleotidohydrolase (Q6MEK7; by sequence model)
- Pseudomonas aeruginosa (strain ATCC 15692 / DSM 22644 / CIP 104116 / JCM 14847 / LMG 12228 / 1C / PRS 101 / PAO1): dut, Deoxyuridine 5'-triphosphate nucleotidohydrolase (Q9HTN3; by sequence model)
- Pseudomonas aeruginosa (strain LESB58): dut, Deoxyuridine 5'-triphosphate nucleotidohydrolase (B7V5L2; by sequence model)
- Pseudomonas aeruginosa (strain UCBPP-PA14): dut, Deoxyuridine 5'-triphosphate nucleotidohydrolase (Q02E41; by sequence model)
- Pseudomonas entomophila (strain DSM 28517 / CCUG 61470 / CECT 7985 / L48): dut, Deoxyuridine 5'-triphosphate nucleotidohydrolase (Q1I2U1; by sequence model)
- Pseudomonas fluorescens (strain ATCC BAA-477 / NRRL B-23932 / Pf-5): dut, Deoxyuridine 5'-triphosphate nucleotidohydrolase (Q4K3S2; by sequence model)
- Pseudomonas fluorescens (strain Pf0-1): dut, Deoxyuridine 5'-triphosphate nucleotidohydrolase (Q3K4M6; by sequence model)
- Pseudomonas fluorescens (strain SBW25): dut, Deoxyuridine 5'-triphosphate nucleotidohydrolase (C3K473; by sequence model)
- Pseudomonas paraeruginosa (strain DSM 24068 / PA7) (Pseudomonas aeruginosa (strain PA7)): dut, Deoxyuridine 5'-triphosphate nucleotidohydrolase (A6VEC8; by sequence model)
- Pseudomonas putida (strain ATCC 47054 / DSM 6125 / CFBP 8728 / NCIMB 11950 / KT2440): dut, Deoxyuridine 5'-triphosphate nucleotidohydrolase (Q88C95; by sequence model)
- Pseudomonas putida (strain ATCC 700007 / DSM 6899 / JCM 31910 / BCRC 17059 / LMG 24140 / F1): dut, Deoxyuridine 5'-triphosphate nucleotidohydrolase (A5WB04; by sequence model)
- Pseudomonas putida (strain GB-1): dut, Deoxyuridine 5'-triphosphate nucleotidohydrolase (B0KQ89; by sequence model)
- Pseudomonas putida (strain W619): dut, Deoxyuridine 5'-triphosphate nucleotidohydrolase (B1J4L9; by sequence model)
- Pseudomonas savastanoi pv. phaseolicola (strain 1448A / Race 6) (Pseudomonas syringae pv. phaseolicola (strain 1448A / Race 6)): dut, Deoxyuridine 5'-triphosphate nucleotidohydrolase (Q48Q06; by sequence model)
- Pseudomonas syringae pv. syringae (strain B728a): dut, Deoxyuridine 5'-triphosphate nucleotidohydrolase (Q4ZZX9; by sequence model)
- Pseudomonas syringae pv. tomato (strain ATCC BAA-871 / DC3000): dut, Deoxyuridine 5'-triphosphate nucleotidohydrolase (Q88BD3; by sequence model)
- Psittacid herpesvirus 1 (isolate Amazon parrot/-/97-0001/1997) (PsHV-1) (Pacheco's disease virus): DUT, Deoxyuridine 5'-triphosphate nucleotidohydrolase (Q6UDM0; by sequence model)
- Psychrobacter arcticus (strain DSM 17307 / VKM B-2377 / 273-4): dut, Deoxyuridine 5'-triphosphate nucleotidohydrolase (Q4FU67; by sequence model)
- Psychrobacter cryohalolentis (strain ATCC BAA-1226 / DSM 17306 / VKM B-2378 / K5): dut, Deoxyuridine 5'-triphosphate nucleotidohydrolase (Q1QDA0; by sequence model)
- Psychrobacter sp. (strain PRwf-1): dut, Deoxyuridine 5'-triphosphate nucleotidohydrolase (A5WGH5; by sequence model)
- Psychromonas ingrahamii (strain DSM 17664 / CCUG 51855 / 37): dut, Deoxyuridine 5'-triphosphate nucleotidohydrolase (A1SR17; by sequence model)
- Rabbitpox virus (strain Utrecht) (RPV): OPG046, Deoxyuridine 5'-triphosphate nucleotidohydrolase (Q6RZR1; physiological direction left-to-right; by similarity)
- Ralstonia nicotianae (strain ATCC BAA-1114 / GMI1000) (Ralstonia solanacearum): dut, Deoxyuridine 5'-triphosphate nucleotidohydrolase (Q8XWL1; by sequence model)
- Ralstonia pickettii (strain 12J): dut, Deoxyuridine 5'-triphosphate nucleotidohydrolase (B2UAR0; by sequence model)
- Rattus norvegicus (Rat): Dut, Deoxyuridine 5'-triphosphate nucleotidohydrolase (P70583; by similarity)
- Rhizobium etli (strain ATCC 51251 / DSM 11541 / JCM 21823 / NBRC 15573 / CFN 42): dut, Deoxyuridine 5'-triphosphate nucleotidohydrolase (Q2KDD4; by sequence model)
- Rhizobium etli (strain CIAT 652): dut, Deoxyuridine 5'-triphosphate nucleotidohydrolase (B3PZ69; by sequence model)
- Rhizobium johnstonii (strain DSM 114642 / LMG 32736 / 3841) (Rhizobium leguminosarum bv. viciae): dut, Deoxyuridine 5'-triphosphate nucleotidohydrolase (Q1MMG6; by sequence model)
- Rhizobium leguminosarum bv. trifolii (strain WSM2304): dut, Deoxyuridine 5'-triphosphate nucleotidohydrolase (B5ZYI7; by sequence model)
- Rhizobium meliloti (strain 1021) (Ensifer meliloti) (Sinorhizobium meliloti): dut, Deoxyuridine 5'-triphosphate nucleotidohydrolase (Q92SM6; by sequence model)
- Rhizobium rhizogenes (strain K84 / ATCC BAA-868) (Agrobacterium radiobacter): dut, Deoxyuridine 5'-triphosphate nucleotidohydrolase (B9J7P6; by sequence model)
- Rhizorhabdus wittichii (strain DSM 6014 / CCUG 31198 / JCM 15750 / NBRC 105917 / EY 4224 / RW1) (Sphingomonas wittichii): dut, Deoxyuridine 5'-triphosphate nucleotidohydrolase (A5VG00; by sequence model)
- Rhodococcus erythropolis (strain PR4 / NBRC 100887): dut, Deoxyuridine 5'-triphosphate nucleotidohydrolase (C0ZYU5; by sequence model)
- Rhodopseudomonas palustris (strain ATCC BAA-98 / CGA009): dut, Deoxyuridine 5'-triphosphate nucleotidohydrolase (P61911; by sequence model)
- Rhodopseudomonas palustris (strain BisB18): dut, Deoxyuridine 5'-triphosphate nucleotidohydrolase (Q21CD0; by sequence model)
- Rhodopseudomonas palustris (strain BisB5): dut, Deoxyuridine 5'-triphosphate nucleotidohydrolase (Q13EP1; by sequence model)
- Rhodopseudomonas palustris (strain HaA2): dut, Deoxyuridine 5'-triphosphate nucleotidohydrolase (Q2J2H6; by sequence model)
- Rhodopseudomonas palustris (strain TIE-1): dut, Deoxyuridine 5'-triphosphate nucleotidohydrolase (B3Q616; by sequence model)
- Rhodospirillum centenum (strain ATCC 51521 / SW): dut, Deoxyuridine 5'-triphosphate nucleotidohydrolase (B6IVT5; by sequence model)
- Rickettsia africae (strain ESF-5): dut, Deoxyuridine 5'-triphosphate nucleotidohydrolase (C3PNB9; by sequence model)
- Rickettsia akari (strain Hartford): dut, Deoxyuridine 5'-triphosphate nucleotidohydrolase (A8GNB1; by sequence model)
- Rickettsia bellii (strain OSU 85-389): dut, Deoxyuridine 5'-triphosphate nucleotidohydrolase (A8GXE5; by sequence model)
- Rickettsia bellii (strain RML369-C): dut, Deoxyuridine 5'-triphosphate nucleotidohydrolase (Q1RJQ1; by sequence model)
- Rickettsia canadensis (strain McKiel): dut, Deoxyuridine 5'-triphosphate nucleotidohydrolase (A8EZ30; by sequence model)
- Rickettsia conorii (strain ATCC VR-613 / Malish 7): dut, Deoxyuridine 5'-triphosphate nucleotidohydrolase (Q92I74; by sequence model)
- Rickettsia felis (strain ATCC VR-1525 / URRWXCal2) (Rickettsia azadi): dut, Deoxyuridine 5'-triphosphate nucleotidohydrolase (Q4ULV2; by sequence model)
- Rickettsia massiliae (strain Mtu5): dut, Deoxyuridine 5'-triphosphate nucleotidohydrolase (A8F1H0; by sequence model)
- Rickettsia peacockii (strain Rustic): dut, Deoxyuridine 5'-triphosphate nucleotidohydrolase (C4K2C2; by sequence model)
- Rickettsia prowazekii (strain Madrid E): dut, Deoxyuridine 5'-triphosphate nucleotidohydrolase (Q9ZDD2; by sequence model)
- Rickettsia rickettsii (strain Iowa): dut, Deoxyuridine 5'-triphosphate nucleotidohydrolase (B0BXE1; by sequence model)
- Rickettsia rickettsii (strain Sheila Smith): dut, Deoxyuridine 5'-triphosphate nucleotidohydrolase (A8GRY1; by sequence model)
- Rickettsia typhi (strain ATCC VR-144 / Wilmington): dut, Deoxyuridine 5'-triphosphate nucleotidohydrolase (Q68WX8; by sequence model)
- Roseobacter denitrificans (strain ATCC 33942 / OCh 114) (Erythrobacter sp. (strain OCh 114)) (Roseobacter denitrificans): dut, Deoxyuridine 5'-triphosphate nucleotidohydrolase (Q16AZ3; by sequence model)
- Ruegeria pomeroyi (strain ATCC 700808 / DSM 15171 / DSS-3) (Silicibacter pomeroyi): dut, Deoxyuridine 5'-triphosphate nucleotidohydrolase (Q5LWD3; by sequence model)
- Saimiriine herpesvirus 2 (strain 11) (SaHV-2) (Herpesvirus saimiri): DUT, Deoxyuridine 5'-triphosphate nucleotidohydrolase (Q01034; by sequence model)
- Salmonella agona (strain SL483): dut, Deoxyuridine 5'-triphosphate nucleotidohydrolase (B5EXE4; by sequence model); nudI, Nucleoside triphosphatase NudI (B5EZH4; by sequence model)
- Salmonella arizonae (strain ATCC BAA-731 / CDC346-86 / RSK2980): nudI, Nucleoside triphosphatase NudI (A9MJC8; by sequence model); dut, Deoxyuridine 5'-triphosphate nucleotidohydrolase (A9MKN5; by sequence model)
- Salmonella choleraesuis (strain SC-B67): dut, Deoxyuridine 5'-triphosphate nucleotidohydrolase (Q57IA2; by sequence model); nudI, Nucleoside triphosphatase NudI (Q57M59; by sequence model)
- Salmonella dublin (strain CT_02021853): dut, Deoxyuridine 5'-triphosphate nucleotidohydrolase (B5FM63; by sequence model); nudI, Nucleoside triphosphatase NudI (B5FNT5; by sequence model)
- Salmonella enteritidis PT4 (strain P125109): nudI, Nucleoside triphosphatase NudI (B5R268; by sequence model); dut, Deoxyuridine 5'-triphosphate nucleotidohydrolase (B5R5G4; by sequence model)
- Salmonella gallinarum (strain 287/91 / NCTC 13346): nudI, Nucleoside triphosphatase NudI (B5RCC0; by sequence model); dut, Deoxyuridine 5'-triphosphate nucleotidohydrolase (B5RGE7; by sequence model)
- Salmonella heidelberg (strain SL476): dut, Deoxyuridine 5'-triphosphate nucleotidohydrolase (B4T9C4; by sequence model); nudI, Nucleoside triphosphatase NudI (B4TBG2; by sequence model)
- Salmonella newport (strain SL254): dut, Deoxyuridine 5'-triphosphate nucleotidohydrolase (B4SXE1; by sequence model); nudI, Nucleoside triphosphatase NudI (B4SYW7; by sequence model)
- Salmonella paratyphi A (strain AKU_12601): nudI, Nucleoside triphosphatase NudI (B5BCQ0; by sequence model); dut, Deoxyuridine 5'-triphosphate nucleotidohydrolase (B5BI14; by sequence model)
- Salmonella paratyphi A (strain ATCC 9150 / SARB42): dut, Deoxyuridine 5'-triphosphate nucleotidohydrolase (Q5PC28; by sequence model); nudI, Nucleoside triphosphatase NudI (Q5PC77; by sequence model)
- Salmonella paratyphi B (strain ATCC BAA-1250 / SPB7): dut, Deoxyuridine 5'-triphosphate nucleotidohydrolase (A9MVN5; by sequence model); nudI, Nucleoside triphosphatase NudI (A9N5B7; by sequence model)
- Salmonella paratyphi C (strain RKS4594): nudI, Nucleoside triphosphatase NudI (C0Q073; by sequence model); dut, Deoxyuridine 5'-triphosphate nucleotidohydrolase (C0Q1X2; by sequence model)
- Salmonella schwarzengrund (strain CVM19633): nudI, Nucleoside triphosphatase NudI (B4TPH8; by sequence model); dut, Deoxyuridine 5'-triphosphate nucleotidohydrolase (B4TZY1; by sequence model)
- Salmonella typhi: dut, Deoxyuridine 5'-triphosphate nucleotidohydrolase (P64009; by sequence model); nudI, Nucleoside triphosphatase NudI (Q8Z544; by sequence model)
- Salmonella typhimurium (strain LT2 / SGSC1412 / ATCC 700720): dut, Deoxyuridine 5'-triphosphate nucleotidohydrolase (P64008; by sequence model); nudI, Nucleoside triphosphatase NudI (Q8ZNF5; by sequence model)
- Schizosaccharomyces pombe (strain 972 / ATCC 24843) (Fission yeast): SPAC644.05c, Probable deoxyuridine 5'-triphosphate nucleotidohydrolase (Q9P6Q5)
- Serratia proteamaculans (strain 568): dut, Deoxyuridine 5'-triphosphate nucleotidohydrolase (A8GLE7; by sequence model)
- Sheep pulmonary adenomatosis virus (Jaagsiekte sheep retrovirus) (JSRV): pol, Gag-Pro-Pol polyprotein (P31623; by similarity); pro, Gag-Pro polyprotein (P31625; by similarity)
- Shewanella amazonensis (strain ATCC BAA-1098 / SB2B): dut, Deoxyuridine 5'-triphosphate nucleotidohydrolase (A1S2D0; by sequence model)
- Shewanella baltica (strain OS155 / ATCC BAA-1091): dut, Deoxyuridine 5'-triphosphate nucleotidohydrolase (A3CZJ4; by sequence model)
- Shewanella baltica (strain OS185): dut, Deoxyuridine 5'-triphosphate nucleotidohydrolase (A6WIA4; by sequence model)
- Shewanella baltica (strain OS195): dut, Deoxyuridine 5'-triphosphate nucleotidohydrolase (A9KY02; by sequence model)
- Shewanella baltica (strain OS223): dut, Deoxyuridine 5'-triphosphate nucleotidohydrolase (B8E4J3; by sequence model)
- Shewanella denitrificans (strain OS217 / ATCC BAA-1090 / DSM 15013): dut, Deoxyuridine 5'-triphosphate nucleotidohydrolase (Q12SF7; by sequence model)
- Shewanella frigidimarina (strain NCIMB 400): dut, Deoxyuridine 5'-triphosphate nucleotidohydrolase (Q07WF9; by sequence model)
- Shewanella halifaxensis (strain HAW-EB4): dut, Deoxyuridine 5'-triphosphate nucleotidohydrolase (B0TQK9; by sequence model)
- Shewanella loihica (strain ATCC BAA-1088 / PV-4): dut, Deoxyuridine 5'-triphosphate nucleotidohydrolase (A3QIQ1; by sequence model)
- Shewanella oneidensis (strain ATCC 700550 / JCM 31522 / CIP 106686 / LMG 19005 / NCIMB 14063 / MR-1): dut, Deoxyuridine 5'-triphosphate nucleotidohydrolase (Q8E9M0; by sequence model)
- Shewanella pealeana (strain ATCC 700345 / ANG-SQ1): dut, Deoxyuridine 5'-triphosphate nucleotidohydrolase (A8H9B2; by sequence model)
- Shewanella piezotolerans (strain WP3 / JCM 13877): dut, Deoxyuridine 5'-triphosphate nucleotidohydrolase (B8CM27; by sequence model)
- Shewanella putrefaciens (strain CN-32 / ATCC BAA-453): dut, Deoxyuridine 5'-triphosphate nucleotidohydrolase (A4Y2K9; by sequence model)
- Shewanella sediminis (strain HAW-EB3): dut, Deoxyuridine 5'-triphosphate nucleotidohydrolase (A8FQ73; by sequence model)
- Shewanella sp. (strain ANA-3): dut, Deoxyuridine 5'-triphosphate nucleotidohydrolase (A0L1S1; by sequence model)
- Shewanella sp. (strain MR-4): dut, Deoxyuridine 5'-triphosphate nucleotidohydrolase (Q0HE54; by sequence model)
- Shewanella sp. (strain MR-7): dut, Deoxyuridine 5'-triphosphate nucleotidohydrolase (Q0HZU5; by sequence model)
- Shewanella sp. (strain W3-18-1): dut, Deoxyuridine 5'-triphosphate nucleotidohydrolase (A1REU2; by sequence model)
- Shewanella woodyi (strain ATCC 51908 / MS32): dut, Deoxyuridine 5'-triphosphate nucleotidohydrolase (B1KL07; by sequence model)
- Shigella boydii serotype 18 (strain CDC 3083-94 / BS512): dut, Deoxyuridine 5'-triphosphate nucleotidohydrolase (B2TTV4; by sequence model)
- Shigella boydii serotype 4 (strain Sb227): dut, Deoxyuridine 5'-triphosphate nucleotidohydrolase (Q31UY6; by sequence model)
- Shigella dysenteriae serotype 1 (strain Sd197): dut, Deoxyuridine 5'-triphosphate nucleotidohydrolase (Q329L7; by sequence model)
- Shigella flexneri: nudI, Nucleoside triphosphatase NudI (Q83KB9; by sequence model); dut, Deoxyuridine 5'-triphosphate nucleotidohydrolase (Q83PN3; by sequence model)
- Shigella flexneri serotype 5b (strain 8401): dut, Deoxyuridine 5'-triphosphate nucleotidohydrolase (Q0SYG7; by sequence model); nudI, Nucleoside triphosphatase NudI (Q0T2N2; by sequence model)
- Shigella sonnei (strain Ss046): dut, Deoxyuridine 5'-triphosphate nucleotidohydrolase (Q3YW02; by sequence model); nudI, Nucleoside triphosphatase NudI (Q3YZV5; by sequence model)
- Simian retrovirus SRV-1: pro, Gag-Pro polyprotein (P04024; by similarity); pol, Gag-Pro-Pol polyprotein (P04025; by similarity)
- Simian retrovirus SRV-2: pol, Gag-Pro-Pol polyprotein (P51517; by similarity); pro, Gag-Pro polyprotein (P51518; by similarity)
- Sinorhizobium medicae (strain WSM419) (Ensifer medicae): dut, Deoxyuridine 5'-triphosphate nucleotidohydrolase (A6UFD9; by sequence model)
- Sodalis glossinidius (strain morsitans): dut, Deoxyuridine 5'-triphosphate nucleotidohydrolase (Q2NQU0; by sequence model)
- Solanum lycopersicum (Tomato) (Lycopersicon esculentum): Deoxyuridine 5'-triphosphate nucleotidohydrolase (P32518)
- Solibacter usitatus (strain Ellin6076): dut, Deoxyuridine 5'-triphosphate nucleotidohydrolase (Q02BZ2; by sequence model)
- Squirrel monkey retrovirus (SMRV-H) (SMRV-HLB): pol, Gag-Pro-Pol polyprotein (P03364; by similarity); pro, Gag-Pro polyprotein (P21407; by similarity)
- Streptomyces avermitilis (strain ATCC 31267 / DSM 46492 / JCM 5070 / NBRC 14893 / NCIMB 12804 / NRRL 8165 / MA-4680): dut, Deoxyuridine 5'-triphosphate nucleotidohydrolase (Q82KK4; by sequence model)
- Streptomyces coelicolor (strain ATCC BAA-471 / A3(2) / M145): dut, Deoxyuridine 5'-triphosphate nucleotidohydrolase (O54134; by sequence model)
- Streptomyces griseus subsp. griseus (strain JCM 4626 / CBS 651.72 / NBRC 13350 / KCC S-0626 / ISP 5235): dut, Deoxyuridine 5'-triphosphate nucleotidohydrolase (B1VXM7; by sequence model)
- Stutzerimonas stutzeri (strain A1501) (Pseudomonas stutzeri): dut, Deoxyuridine 5'-triphosphate nucleotidohydrolase (A4VGS6; by sequence model)
- Suid herpesvirus 1 (strain Kaplan) (SuHV-1) (Pseudorabies virus (strain Kaplan)): DUT, Deoxyuridine 5'-triphosphate nucleotidohydrolase (Q90030; by sequence model)
- Swinepox virus (strain Kasza) (SWPV): DUT, Deoxyuridine 5'-triphosphate nucleotidohydrolase (P32208)
- Syntrophomonas wolfei subsp. wolfei (strain DSM 2245B / Goettingen): dut, Deoxyuridine 5'-triphosphate nucleotidohydrolase (Q0AYH7; by sequence model)
- Syntrophotalea carbinolica (strain DSM 2380 / NBRC 103641 / GraBd1) (Pelobacter carbinolicus): dut, Deoxyuridine 5'-triphosphate nucleotidohydrolase (Q3A499; by sequence model)
- Syntrophus aciditrophicus (strain SB): dut, Deoxyuridine 5'-triphosphate nucleotidohydrolase (Q2LWT5; by sequence model)
- Thermoanaerobacter pseudethanolicus (strain ATCC 33223 / 39E) (Clostridium thermohydrosulfuricum): dut, Deoxyuridine 5'-triphosphate nucleotidohydrolase (B0K9P1; by sequence model)
- Thermoanaerobacter sp. (strain X514): dut, Deoxyuridine 5'-triphosphate nucleotidohydrolase (B0K1C7; by sequence model)
- Thermobifida fusca (strain YX): dut, Deoxyuridine 5'-triphosphate nucleotidohydrolase (Q47NK1; by sequence model)
- Thiobacillus denitrificans (strain ATCC 25259 / T1): dut, Deoxyuridine 5'-triphosphate nucleotidohydrolase (Q3SFR7; by sequence model)
- Tolumonas auensis (strain DSM 9187 / NBRC 110442 / TA 4): dut, Deoxyuridine 5'-triphosphate nucleotidohydrolase (C4L816; by sequence model)
- Treponema denticola (strain ATCC 35405 / DSM 14222 / CIP 103919 / JCM 8153 / KCTC 15104): dut, Deoxyuridine 5'-triphosphate nucleotidohydrolase (P61912; by sequence model)
- Treponema pallidum (strain DSM 117211 / Nichols): dut, Deoxyuridine 5'-triphosphate nucleotidohydrolase (O83855; by sequence model)
- Treponema pallidum subsp. pallidum (strain SS14): dut, Deoxyuridine 5'-triphosphate nucleotidohydrolase (B2S4C2; by sequence model)
- Trichodesmium erythraeum (strain IMS101): dut, Deoxyuridine 5'-triphosphate nucleotidohydrolase (Q113K0; by sequence model)
- Tropheryma whipplei (strain TW08/27) (Whipple's bacillus): dut, Deoxyuridine 5'-triphosphate nucleotidohydrolase (Q83I22; by sequence model)
- Tropheryma whipplei (strain Twist) (Whipple's bacillus): dut, Deoxyuridine 5'-triphosphate nucleotidohydrolase (Q83G43; by sequence model)
- Vaccinia virus (strain Ankara) (VACV): OPG046, Deoxyuridine 5'-triphosphate nucleotidohydrolase (Q76RE7; physiological direction left-to-right; by similarity)
- Vaccinia virus (strain Copenhagen) (VACV): OPG046, Deoxyuridine 5'-triphosphate nucleotidohydrolase (P68634; physiological direction left-to-right; by similarity)
- Vaccinia virus (strain L-IVP) (VACV): OPG046, Deoxyuridine 5'-triphosphate nucleotidohydrolase (P68635; physiological direction left-to-right; by similarity)
- Varicella-zoster virus (strain Dumas) (HHV-3) (Human herpesvirus 3): DUT, Deoxyuridine 5'-triphosphate nucleotidohydrolase (P09254; by sequence model)
- Varicella-zoster virus (strain Oka vaccine) (HHV-3) (Human herpesvirus 3): DUT, Deoxyuridine 5'-triphosphate nucleotidohydrolase (Q4JQW7; by sequence model)
- Variola virus: OPG046, Deoxyuridine 5'-triphosphate nucleotidohydrolase (P0DSZ8; physiological direction left-to-right; by similarity)
- Variola virus (isolate Human/India/Ind3/1967) (VARV) (Smallpox virus): OPG046, Deoxyuridine 5'-triphosphate nucleotidohydrolase (P0DSZ7; physiological direction left-to-right; by similarity)
- Wigglesworthia glossinidia brevipalpis: dut, Deoxyuridine 5'-triphosphate nucleotidohydrolase (Q8D2F3; by sequence model)
- Wolbachia pipientis subsp. Culex pipiens (strain wPip): dut, Deoxyuridine 5'-triphosphate nucleotidohydrolase (B3CL69; by sequence model)
- Wolbachia pipientis wMel: dut, Deoxyuridine 5'-triphosphate nucleotidohydrolase (P61913; by sequence model)
- Wolbachia sp. subsp. Brugia malayi (strain TRS): dut, Deoxyuridine 5'-triphosphate nucleotidohydrolase (Q5GST1; by sequence model)
- Wolbachia sp. subsp. Drosophila simulans (strain wRi): dut, Deoxyuridine 5'-triphosphate nucleotidohydrolase (C0R5L9; by sequence model)
- Wolinella succinogenes (strain ATCC 29543 / DSM 1740 / CCUG 13145 / JCM 31913 / LMG 7466 / NCTC 11488 / FDC 602W) (Vibrio succinogenes): dut, Deoxyuridine 5'-triphosphate nucleotidohydrolase (Q7M9N1; by sequence model)
- Xanthomonas campestris pv. campestris (strain 8004): dut, Deoxyuridine 5'-triphosphate nucleotidohydrolase (Q4UPP2; by sequence model)
- Xanthomonas campestris pv. campestris (strain ATCC 33913 / DSM 3586 / NCPPB 528 / LMG 568 / P 25): dut, Deoxyuridine 5'-triphosphate nucleotidohydrolase (Q8P458; by sequence model)
- Xanthomonas campestris pv. campestris (strain B100): dut, Deoxyuridine 5'-triphosphate nucleotidohydrolase (B0RXM3; by sequence model)
- Xanthomonas citri pv. citri (strain 306): dut, Deoxyuridine 5'-triphosphate nucleotidohydrolase (Q8PFR5; by sequence model)
- Xanthomonas euvesicatoria pv. vesicatoria (strain 85-10) (Xanthomonas campestris pv. vesicatoria): dut, Deoxyuridine 5'-triphosphate nucleotidohydrolase (Q3BNA6; by sequence model)
- Xanthomonas oryzae pv. oryzae (strain KACC10331 / KXO85): dut, Deoxyuridine 5'-triphosphate nucleotidohydrolase (Q5H5L9; by sequence model)
- Xanthomonas oryzae pv. oryzae (strain MAFF 311018): dut, Deoxyuridine 5'-triphosphate nucleotidohydrolase (Q2P8A8; by sequence model)
- Xanthomonas oryzae pv. oryzae (strain PXO99A): dut, Deoxyuridine 5'-triphosphate nucleotidohydrolase (B2SS19; by sequence model)
- Xylella fastidiosa (strain 9a5c): dut, Deoxyuridine 5'-triphosphate nucleotidohydrolase (Q9PGZ6; by sequence model)
- Xylella fastidiosa (strain M12): dut, Deoxyuridine 5'-triphosphate nucleotidohydrolase (B0U1I2; by sequence model)
- Xylella fastidiosa (strain M23): dut, Deoxyuridine 5'-triphosphate nucleotidohydrolase (B2I6M7; by sequence model)
- Xylella fastidiosa (strain Temecula1 / ATCC 700964): dut, Deoxyuridine 5'-triphosphate nucleotidohydrolase (Q87F19; by sequence model)
- Yaba monkey tumor virus (strain VR587) (YMTV): DUT, Deoxyuridine 5'-triphosphate nucleotidohydrolase (Q6TUZ4)
- Yarrowia lipolytica (strain CLIB 122 / E 150) (Yeast) (Candida lipolytica): DUT1, Deoxyuridine 5'-triphosphate nucleotidohydrolase (Q6C141; physiological direction left-to-right; by similarity)
- Yersinia enterocolitica serotype O:8 / biotype 1B (strain NCTC 13174 / 8081): dut, Deoxyuridine 5'-triphosphate nucleotidohydrolase (A1JHX0; by sequence model)
- Yersinia pestis: dut, Deoxyuridine 5'-triphosphate nucleotidohydrolase (Q8ZJP5; by sequence model)
- Yersinia pestis bv. Antiqua (strain Angola): dut, Deoxyuridine 5'-triphosphate nucleotidohydrolase (A9R672; by sequence model)
- Yersinia pseudotuberculosis serotype I (strain IP32953): dut, Deoxyuridine 5'-triphosphate nucleotidohydrolase (Q66GD8; by sequence model)
- Yersinia pseudotuberculosis serotype O:1b (strain IP 31758): dut, Deoxyuridine 5'-triphosphate nucleotidohydrolase (A7FCT2; by sequence model)
- Zymomonas mobilis subsp. mobilis (strain ATCC 31821 / ZM4 / CP4): dut, Deoxyuridine 5'-triphosphate nucleotidohydrolase (Q9X3X5; by sequence model)

Literature: PMID:3025197, PMID:12218018
